3-phenylpropanoate + NADPH + ATP + H(+) = 3-phenylpropanal + AMP + diphosphate + NADP(+)
Rhea reaction RHEA:68904

Participants:
- 3-phenylpropanoate [3-phenylpropionate]: CHEBI:51057; formula C9H9O2, charge -1; SMILES O=C([O-])CCc1ccccc1
- NADPH [NADPH(4−)]: CHEBI:57783; formula C21H26N7O17P3, charge -4; SMILES NC(=O)C1=CN([C@@H]2O[C@H](COP(=O)([O-])OP(=O)([O-])OC[C@H]3O[C@@H](n4cnc5c(N)ncnc54)[C@H](OP(=O)([O-])[O-])[C@@H]3O)[C@@H](O)[C@H]2O)C=CC1
- ATP [ATP(4−)]: CHEBI:30616; formula C10H12N5O13P3, charge -4; SMILES Nc1ncnc2c1ncn2[C@@H]1O[C@H](COP(=O)([O-])OP(=O)([O-])OP(=O)([O-])[O-])[C@@H](O)[C@H]1O
- H(+) [hydron]: CHEBI:15378; formula H, charge 1; SMILES [H+]
- 3-phenylpropanal: CHEBI:39940; formula C9H10O, charge 0; SMILES O=CCCc1ccccc1
- AMP [adenosine 5'-monophosphate(2−)]: CHEBI:456215; formula C10H12N5O7P, charge -2; SMILES Nc1ncnc2c1ncn2[C@@H]1O[C@H](COP(=O)([O-])[O-])[C@@H](O)[C@H]1O
- diphosphate [diphosphate(3−)]: CHEBI:33019; formula HO7P2, charge -3; SMILES O=P([O-])([O-])OP(=O)([O-])O
- NADP(+) [NADP(3−)]: CHEBI:58349; formula C21H25N7O17P3, charge -3; SMILES NC(=O)c1ccc[n+]([C@@H]2O[C@H](COP(=O)([O-])OP(=O)([O-])OC[C@H]3O[C@@H](n4cnc5c(N)ncnc54)[C@H](OP(=O)([O-])[O-])[C@@H]3O)[C@@H](O)[C@H]2O)c1
Reaction SMILES (left to right): O=C([O-])CCC1=CC=CC=C1.NC1=NC=NC2=C1N=CN2[C@@H]1O[C@H](COP(=O)([O-])OP(=O)([O-])OP(=O)([O-])[O-])[C@@H](O)[C@H]1O.NC(=O)C1=CN([C@@H]2O[C@H](COP(=O)([O-])OP(=O)([O-])OC[C@H]3O[C@@H](N4C=NC5=C4N=CN=C5N)[C@H](OP(=O)([O-])[O-])[C@@H]3O)[C@@H](O)[C@H]2O)C=CC1.[H+]>>[H]C(=O)CCC1=CC=CC=C1.NC1=NC=NC2=C1N=CN2[C@@H]1O[C@H](COP(=O)([O-])[O-])[C@@H](O)[C@H]1O.O=P([O-])([O-])OP(=O)([O-])O.NC(=O)C1=CC=C[N+]([C@@H]2O[C@H](COP(=O)([O-])OP(=O)([O-])OC[C@H]3O[C@@H](N4C=NC5=C4N=CN=C5N)[C@H](OP(=O)([O-])[O-])[C@@H]3O)[C@@H](O)[C@H]2O)=C1
Status: approved, chemically balanced.
Gene Ontology function: GO:0047683 aryl-aldehyde dehydrogenase (NADP+) activity
Specific form of: an aromatic aldehyde + AMP + diphosphate + NADP(+) = an aromatic carboxylate + NADPH + ATP + H(+) (RHEA:19229)

Enzymes curated in Swiss-Prot (1 proteins, 1 organisms):
- Neurospora crassa (strain ATCC 24698 / 74-OR23-1A / CBS 708.71 / DSM 1257 / FGSC 987): NCU05000, Carboxylic acid reductase (Q7RW48; physiological direction left-to-right; experimental; PMID:27917101)

Literature: PMID:27917101
